Syna (MGI:MGI:2684898)
Organism: Mus musculus
Type: Gene Ontology causal activity model

Annotated activities:
- Syna acts causally upstream of or within syncytium formation by cell-cell fusion [mutant phenotype: PMID 19564597]
- Syna acts causally upstream of or within labyrinthine layer development [mutant phenotype: PMID 19564597]
- Syna acts causally upstream of or within myoblast fusion [sequence orthology: PMID 27589388]